Dgkz: innate immunity interactions
Curated in InnateDB. Organism: Mus musculus.

Complex of 291 interactors (physical association; G3bp1 rna, Mug1 rna, Sepsecs rna, Kif24 rna, Rtn3 rna, Tmem210 rna, Bpifb5 rna, Bcas1 rna, Mamld1 rna, 4933411K16Rik rna, Mfge8 rna, Tead3 rna, Cope rna, P4htm rna, Dnttip1 rna, Rab11fip2 rna, Dnajc10 rna, Src rna, Fbxo28 rna, Fstl4 rna, Mrpl15 rna, Zc3h10 rna, Mob3b rna, Mt4 rna, Bdkrb1 rna, Hmox1 rna, 6030452D12Rik rna, Ubr3 rna, Ikbke rna, Ctnna1 rna, Dcaf7 rna, Kndc1 rna, Camk1g rna, Dcaf5 rna, Hira rna, Ranbp2 rna, Kpnb1 rna, Mink1 rna, BC025446 rna, 1700019G17Rik rna, Ddx17 rna, Taar9 rna, Pgf rna, Mapk8ip2 rna, Rps2 rna, Slc25a4 rna, Chid1 rna, Slc25a1 rna, Pycrl rna, Tmprss3 rna, Gm6460 rna, Draxin rna, Tnxb rna, Fus rna, Rangap1 rna, Stk17b rna, Gtpbp6 rna, Fgfr4 rna, Miox rna, 2310061C15Rik rna, Tnrc6c rna, Nlrc5 rna, Epn1 rna, Dlst rna, Neu1 rna, Asb13 rna, Rere rna, Luc7l2 rna, Srsf1 rna, Ccnc rna, Ebf4 rna, Chd4 rna, Mknk2 rna, Hadh rna, Scarf2 rna, 2310036O22Rik rna, Acsf2 rna, Cxcr4 rna, Ddi2 rna, Mtch2 rna, Zfp692 rna, Ifngr2 rna, March6 rna, Rundc3a rna, Snhg3 rna, Kpna2 rna, Sox15 rna, BC005537 rna, Hdac10 rna, Pcsk7 rna, Npm3 rna, Pfkl rna, Gabarap rna, Serpina10 rna, Ddx51 rna, Sdk2 rna, Csnk1g2 rna, Pi4ka rna, Rnf115 rna, Sumo3 rna, Gnpat rna, Masp2 rna, Tbrg4 rna, Vamp2 rna, Sdf2l1 rna, Alg9 rna, Cth rna, Parvg rna, Tssk5 rna, Sh3rf1 rna, Zranb2 rna, Sec24c rna, Recql5 rna, Psmd6 rna, Parl rna, Rsl24d1 rna, Rnf5 rna, Mdn1 rna, Rab4b rna, Rexo1 rna, Thumpd3 rna, Atp13a2 rna, Pou2af1 rna, Timm23 rna, Chd3 rna, Tmbim6 rna, Ifrd2 rna, Srsf5 rna, Gnas rna, Smg5 rna, Hnrnpab rna, Mal rna, Pex19 rna, Srpr rna, Rnf4 rna, Olfr1163 rna, Traf2 rna, Bap1 rna, Aspa rna, Shisa5 rna, Acaca rna, Ddx50 rna, Olfr684 rna, Rbx1 rna, Coq6 rna, Dtnb rna, Eif4g1 rna, Morc2a rna, Opn5 rna, Anapc2 rna, Lrrc33 rna, Rabggtb rna, Pdia6 rna, Tcf3 rna, Glt8d1 rna, Wdr61 rna, Inhbb rna, Adnp2 rna, Ilf3 rna, Ubp1 rna, Ranbp3 rna, R3hdm1 rna, Mcm7 rna, Xrn2 rna, Hiat1 rna, Mcm4 rna, Pa2g4 rna, P2rx4 rna, Dand5 rna, Slc29a1 rna, Elovl1 rna, Ccna2 rna, Rbm38 rna, Dtymk rna, Appbp2 rna, ORF61 rna, Mef2d rna, Mkrn1 rna, Tkt rna, Ddx49 rna, Dgkz rna, Amy1 rna, Nat10 rna, Ankzf1 rna, Cabin1 rna, Ptp4a2 rna, Lactb2 rna, Pml rna, Imp3 rna, Polr2d rna, Bst2 rna, Emd rna, 2010204K13Rik rna, D4Wsu53e rna, Lrrc71 rna, Rcl1 rna, Arhgap23 rna, Ahcy rna, Bhlhe40 rna, Cyb5r1 rna, Bag3 rna, Ivns1abp rna, Lphn1 rna, Ak2 rna, Spcs3 rna, Tug1 rna, Nedd8 rna, B4galt1 rna, Pitpnm2 rna, 2410001C21Rik rna, Actc1 rna, Rasal1 rna, Rnf123 rna, TDPOZ1 rna, 1300001I01Rik rna, Xrcc6bp1 rna, Rer1 rna, Cyb5b rna, Pcnp rna, Stmn1 rna, Nup62 rna, Gna11 rna, Ncapd2 rna, Dpp7 rna, Vipas39 rna, Arfgap1 rna, Cd72 rna, Mll2 rna, Klhdc2 rna, Mll3 rna, Rmnd1 rna, 2810008D09Rik rna, Wdr77 rna, Slc35c2 rna, Tlk2 rna, Pdcd6 rna, Irf3 rna, Rgl2 rna, Rrnad1 rna, Clk1 rna, BC005624 rna, Zcchc17 rna, Fermt3 rna, Dync1li1 rna, Ing4 rna, Ace rna, Mettl22 rna, Tef rna, Dnaja3 rna, Pafah1b3 rna, Pdcd11 rna, Atp2a1 rna, Sall1 rna, Ctsa rna, Atg4d rna, Rbm6 rna, Slc25a12 rna, Psmb7 rna, Dctn2 rna, Ino80 rna, Chtop rna, Fbxl3 rna, Bmi1 rna, Csnk1d rna, Arl1 rna, Clcn4-2 rna, Tuba3a rna, Oxct1 rna, Trim25 rna, Tbc1d23 rna, Pnp rna, Mbtd1 rna, Trim11 rna, Akt3 rna, Kif1c rna, Prpsap1 rna, Smap2 rna, Larp1 rna, Olfr456 rna, Supt4h1 rna, Spata2 rna, Uhrf1bp1l rna, Sae1 rna). rna immunoprecipitation, B cell, spleen, PMID 23553835
Egr2 interacts with Dgkz (physical association; Dgkz dna). chromatin immunoprecipitation assay, CD4-positive helper T cell, lymphoid tissue, PMID 23548837